Pathway figure: Risk pathway interaction network from iDRW(GP) and iDRW(GMP)
Paper: Topological integration of RPPA proteomic data with multi-omics data for survival prediction in breast cancer via pathway activity inference. Tae Rim Kim, et al. BMC Med Genomics. 2019;12(Suppl 5):94. PMC6624183, F8
Candidate Homo sapiens genes, from OCR of the figure and alias matching: FOXO4, NT5C2, WNT16, WNT7A, WNT7B, SETD2, WNT8B, WNT11, WNT2B, WNT8A, FOXO1, FOXO3, WNT5B, WNT3A, WNT10B, WNT3, WNT4, WNT1, WNT2, WNT9A, WNT5A, WNT6, FOXO6, WNT10A, WNT9B

Caption: Risk pathway interaction network from iDRW(GP) and iDRW(GMP). Risk pathways obtained from iDRW(GP) and iDRW(GMP) are shown as blue and orange nodes, respectively, and the common risk pathways in both iDRW(GP) and iDRW(GMP) are shown as yellow nodes. Each edge represents pathway-pathway interaction
